Organism: Escherichia coli str. K-12 substr. MG1655
Source: Abasy Atlas
Method: natural decomposition of the regulatory network into locally independent modules

Genes:
- bssS: regulator of biofilm formation
- yhaJ: predicted DNA-binding transcriptional regulator LYSR-type

Regulatory module: Module M53: regulation of single-species biofilm formation
Enriched processes: regulation of single-species biofilm formation (GO:1900190, q = 1.5e-02)
